CCDC149: innate immunity interactions
Curated in InnateDB. Organism: Homo sapiens.

- CCDC149 interacts with LYL1 (physical association; CCDC149 dna). chromatin immunoprecipitation array, lymphocyte, chronic myeloid leukemia cell line, PMID 18160048